Simplified diagram of transcriptional pathways and targets for intervention for AUD treatment
Transcriptional regulators as targets for alcohol pharmacotherapies. Antonia M. Savarese, et al. Handb Exp Pharmacol. 2018;248:505-533. PMC6242703, F1

(A) The cAMP-responsive element binding protein (CREB) pathway. Adenylyl cyclase (AC) produces cAMP from AMP, activating protein kinase A (PKA). CREB is phosphorylated (pCREB) by several kinases, one of which is PKA. Once phosphorylated, CREB translocates to the nucleus and binds to cAMP-responsive elements (CRE) in the DNA to activate transcription of genes involved in AUD such as Bdnf and Npy. One method to activate CREB is to use compounds that inhibit the phosphodiesterases (PDE) that hydrolyze cAMP, thus increasing cAMP levels and activating PKA. PDE inhibitors have shown efficacy in reducing alcohol consumption in animal models. (B) The peroxisome proliferator-activated receptor (PPAR) signaling pathway. PPARs are activated by their endogenous ligands, fatty acids (FA), or by synthetic agonists such as the thiazolidinediones and fibrates. Upon ligand binding, PPARs translocate to the nucleus and interact with retinoid X receptor (RXR) at peroxisome proliferator response elements (PPRE) to regulate gene transcription. PPARs can also repress transcription by inhibiting the activity of other transcription factors. PPAR agonists have shown efficacy in reducing alcohol consumption in animal models. (C) The nuclear factor kappa-light-chain-enhancer of activated B cells (NF-κB) pathway. NF-κB exists as a dimer of different subunits and is complexed with an inhibitory molecule, inhibitor κB (IκB) in the cytosol. Activation of various receptors leads to activation of IκB kinase (IKKβ) and phosphorylation of IκB. This event targets IκB for degradation, releasing NF-κB for translocation to the nucleus to regulate gene expression at κB elements. Inhibitors of IKKβ have shown efficacy in reducing alcohol consumption in mice. (D) Glucocorticoid receptor (GR) pathway. GR is held in the cytosol by chaperone proteins. Once bound to its ligand, cortisol (in humans/nonhuman primates) or corticosterone (in rodents), GR translocates to the nucleus and binds to glucocorticoid response elements (GRE) to regulate gene transcription. The GR antagonist mifepristone has shown efficacy in reducing alcohol consumption in rodents and humans.

Candidate Homo sapiens genes, from OCR of the figure and alias matching: BDNF, NPY, CORT
